pyruvate fermentation to acetate VII

Source: MetaCyc pathway diagram

Identifier: PWY-5600

Processes:
1. coenzyme A + pyruvate + 2 an oxidized ferredoxin [iron-sulfur] cluster <=> CO2 + 2 a reduced ferredoxin [iron-sulfur] cluster + acetyl-CoA + H+
   catalysed by: pyruvate synthase (PorC, PorA, PorD, PorB); PfoA (needs or is activated by a [4Fe-4S] iron-sulfur cluster, thiamine diphosphate) (inhibited by acetyl-CoA); PfoA (needs or is activated by thiamine diphosphate) (inhibited by coenzyme A); pyruvate synthase (PorB, PorD, PorA, PorC); pyruvate decarboxylase / pyruvate ferredoxin oxidoreductase (PorG, PorB, PorD, PorA); pyruvate-ferredoxin oxidoreductase; pyruvate:ferredoxin oxidoreductase (PorD, PorC, PorB, PorA) (needs or is activated by thiamine diphosphate, a [4Fe-4S] iron-sulfur cluster, a [2Fe-2S] iron-sulfur cluster) (inhibited by nitrite); pyruvate:ferredoxin oxidoreductase (PorG, PorE, PorD, PorA, PorB); Cre11.g473950.t1.1; pyruvate:ferredoxin oxidoreductase (α subunit, β subunit) (needs or is activated by a [4Fe-4S] iron-sulfur cluster, thiamine diphosphate) (inhibited by coenzyme A); pyruvate synthase; OFOR (2-oxoacid:ferredoxin oxidoreductase α subunit, 2-oxoacid:ferredoxin oxidoreductase β subunit); pyruvate:ferredoxin oxidoreductase
2. phosphate + acetyl-CoA <=> coenzyme A + acetyl phosphate
   catalysed by: Pta (needs or is activated by ammonium chloride, Mg2+) (inhibited by ammonium sulfate); phosphotransacetylase; Pta; phosphate acetyltransferase; Pta (needs or is activated by ammonium, K+) (inhibited by Na+); Pta (needs or is activated by pyruvate, phosphoenolpyruvate) (inhibited by ADP, NADPH, pyruvate, ATP, NADH, phosphoenolpyruvate); Cre09.g396650.t1.1 [chloroplast]; Pta [plasma membrane] (needs or is activated by K+ [plasma membrane]) (inhibited by Na+ [plasma membrane], arsenate [plasma membrane], phosphate [plasma membrane], sulfate [plasma membrane]); EutD (needs or is activated by pyruvate); PduL
3. acetyl phosphate + ADP <=> acetate + ATP
   catalysed by: PurT; acetate kinase; AckA (needs or is activated by Mn2+) (inhibited by Hg2+, p-hydroxymercuribenzoate); 129982 [chloroplast]; AckA; Ack (needs or is activated by Mg2+) (inhibited by diethylpyrocarbonate, phenylglyoxal); AckA (needs or is activated by Mg2+) (inhibited by p-chloromercuribenzoate); acetate kinase (needs or is activated by Mg2+); EutP; EutQ
